Organism: Saccharomyces cerevisiae S288C

Components:
1. TRM9 (tRNA (carboxymethyluridine(34)-5-O)-methyltransferase, UniProt P49957)
2. TRM112 (Multifunctional methyltransferase subunit TRM112, UniProt P53738)

EC: 2.1.1.229
Evidence: physical interaction evidence used in manual assertion (ECO:0000353); intact:EBI-13921939
References: PMID 28134793

Complex: TRM9-TRM112 methyltransferase complex
Complex Portal accession: CPX-1052
Also called: S-adenosylmethionine-dependent methyltransferase complex; S-adenosyl-L-methionine-dependent methyltransferase complex; SAM-dependent methyltransferase complex

S-adenosylmethionine-dependent methyltransferase involved in the formation of mcm5(s2)U (5-methoxycarbonylmethyl(2-thio)uridine) modifications at position 34 from the anticodon loop of some tRNAs. This modification is present at the wobble position of tRNAArg(UCU), tRNAGly(UCC), tRNALys(UUU), tRNAGln(UUG) and tRNAGlu(UUC). Modifications in the anticodon loop of tRNAs are known to influence the translation rate and fidelity of decoding.

Gene Ontology: tRNA wobble uridine modification (GO:0002098); tRNA binding (GO:0000049); tRNA (uracil) methyltransferase activity (GO:0016300); tRNA methyltransferase complex (GO:0043527)